The Unfolded Protein Response (UPR) is regulated by three transmembrane endoplasmic reticulum (ER) receptors: PERK, ATF6 and IRE1A
Arthropods Under Pressure: Stress Responses and Immunity at the Pathogen-Vector Interface. Kristin L. Rosche, et al. Front Immunol. 2020;11:629777. PMC7917218, F1

(A) The Unfolded Protein Response (UPR) is regulated by three transmembrane endoplasmic reticulum (ER) receptors: PERK, ATF6 and IRE1α. BiP binds to and holds the receptors in an inactive state under non-stressed conditions. The accumulation of unfolded proteins in the ER leads to the disassociation of BiP from the receptors and UPR activation. PERK phosphorylates eIF2α and induces ATF4, which controls transcription of chop and gadd34. ATF6 is cleaved and translocated to the nucleus to regulate expression of GRP94, p58IPK, and UPR-associated proteins. IRE1α splices xbp1, which is translated into a protein that controls genes involved in lipid biosynthesis, ER associated degradation pathway (ERAD) and chaperone production. IRE1α can also recruit TRAF2, which leads to NF-kB, ASK1 and JNK signaling. (B) The Integrated Stress Response (ISR) is initiated by stress-specific stimuli that activate kinases GCN2, HRI, PKR and PERK, which all converge on the regulatory molecule eIF2α. Phosphorylation of eIF2α halts global protein translation and upregulates the transcription factor ATF4, which determines cell fate. To terminate the ISR, ATF4 induces GADD34 expression which dephosphorylates eIF2α and allows global protein translation to resume.

Automatic matches of the figure's words to Homo sapiens gene names (unchecked): TRAF2, XBP1, EIF2A, ATF4, ATF6
Automatic matches of the figure's words to Mus musculus gene names (unchecked): Traf2, Xbp1, Eif2a, Atf4, Atf6
